A KEGG ortholog group

Name of this ortholog: Staphylococcus phage endonuclease
KEGG ortholog K27437
